MNXR131402: reaction in the MetaNetX namespace

Reaction: CMP + tryptamine = Tryptamine 5'-cytidine phosphoramidate + H2O
Not balanced or not checked.
Compounds:
- CMP (MNXM1103302; chebi:60377), C9H12N3O8P, charge -2, SMILES NC1=NC(=O)N([C@@H]2O[C@H](COP(=O)([O-])[O-])[C@@H](O)[C@H]2O)C=C1
- tryptamine (MNXM806; chebi:57887), C10H13N2, charge 1, SMILES [NH3+]CCC1=CNC2=CC=CC=C12
- Tryptamine 5'-cytidine phosphoramidate (MNXM169348; sabiorkM:27802)
- H2O (WATER; mnx:WATER), H2O, charge 0, SMILES [H]O[H]
EC numbers: 3

The same reaction in each source database:
- SABIO-RK 12598: H2O + Tryptamine 5'-cytidine phosphoramidate = CMP + Tryptamine
